Organism: Homo sapiens
Category: Drug Action

## Description
Amlodipine, initially approved by the FDA in 1987, is a popular antihypertensive drug belonging to the group of drugs called dihydropyridine calcium channel blockers. Due to their selectivity for the peripheral blood vessels, dihydropyridine calcium channel blockers are associated with a lower incidence of myocardial depression and cardiac conduction abnormalities than other calcium channel blockers. Amlodipine is commonly used in the treatment of high blood pressure and angina. Amlodipine has antioxidant properties and an ability to enhance the production of nitric oxide (NO), an important vasodilator that decreases blood pressure. The option for single daily dosing of amlodipine is an attractive feature of this drug Label. Mechanism of action on blood pressure Amlodipine is considered a peripheral arterial vasodilator that exerts its action directly on vascular smooth muscle to lead to a reduction in peripheral vascular resistance, causing a decrease in blood pressure. Amlodipine is a dihydropyridine calcium antagonist (calcium ion antagonist or slow-channel blocker) that inhibits the influx of calcium ions into both vascular smooth muscle and cardiac muscle. Experimental studies imply that amlodipine binds to both dihydropyridine and nondihydropyridine binding sites, located on cell membranes. The contraction of cardiac muscle and vascular smooth muscle are dependent on the movement of extracellular calcium ions into these cells by specific ion channels. Amlodipine blocks calcium ion influx across cell membranes with selectivity. A stronger effect of amlodipine is exerted on vascular smooth muscle cells than on cardiac muscle cells Label. Direct actions of amlodipine on vascular smooth muscle result in reduced blood pressure. Mechanism of action in angina The exact mechanism by which amlodipine relieves the symptoms of angina have not been fully elucidated to this date, however, the mechanism of action is likely twofold: Amlodipine has a dilating effect on peripheral arterioles, reducing the total peripheral resistance (afterload) against which the cardiac muscle functions. Since the heart rate remains stable during amlodipine administration, the reduced work of the heart reduces both myocardial energy use and oxygen requirements. Dilatation of the main coronary arteries and coronary arterioles, both in healthy and ischemic areas, is another possible mechanism of amlodipine reduction of blood pressure. The dilatation causes an increase in myocardial oxygen delivery in patients experiencing coronary artery spasm (Prinzmetal's or variant angina) and reduces coronary vasoconstriction caused by smoking.

## Proteins
Tropomyosin alpha-1 chain (TPM1, P09493); Tropomyosin beta chain (TPM2, P07951); Voltage-dependent P/Q-type calcium channel subunit alpha-1A (CACNA1A, O00555); Voltage-dependent L-type calcium channel subunit beta-1 (CACNB1, Q02641); Voltage-dependent calcium channel subunit alpha-2/delta-2 (CACNA2D2, Q9NY47); Beta-1 adrenergic receptor (ADRB1, P08588); cAMP-dependent protein kinase type I-alpha regulatory subunit (PRKAR1A, P10644); Voltage-dependent L-type calcium channel subunit alpha-1C (CACNA1C, Q13936); Ryanodine receptor 2 (RYR2, Q92736); Muscarinic acetylcholine receptor M2 (CHRM2, P08172); Cardiac phospholamban (PLN, P26678); Sarcoplasmic/endoplasmic reticulum calcium ATPase 2 (ATP2A2, P16615); Inward rectifier potassium channel 4 (KCNJ4, P48050); Potassium voltage-gated channel subfamily D member 3 (KCND3, Q9UK17); Kv channel-interacting protein 2 (KCNIP2, Q9NS61); Potassium voltage-gated channel subfamily A member 5 (KCNA5, P22460); Disks large homolog 1 (DLG1, Q12959); Potassium voltage-gated channel subfamily KQT member 1 (KCNQ1, P51787); Potassium voltage-gated channel subfamily E member 1 (KCNE1, P15382); Potassium voltage-gated channel subfamily E member 2 (KCNE2, Q9Y6J6); ATP-binding cassette sub-family C member 8 (ABCC8, Q09428); ATP-sensitive inward rectifier potassium channel 8 (KCNJ8, Q15842); ATP-sensitive inward rectifier potassium channel 11 (KCNJ11, Q14654); ATP-binding cassette sub-family C member 9 (ABCC9, O60706); Potassium channel subfamily K member 1 (KCNK1, O00180); Sodium/calcium exchanger 1 (SLC8A1, P32418); Potassium/sodium hyperpolarization-activated cyclic nucleotide-gated channel 4 (HCN4, Q9Y3Q4); Sodium channel protein type 5 subunit alpha (SCN5A, Q14524); Beta-2-syntrophin (SNTB2, Q13425); Beta-1-syntrophin (SNTB1, Q13884); Alpha-1-syntrophin (SNTA1, Q13424); Voltage-dependent T-type calcium channel subunit alpha-1H (CACNA1H, O95180); Voltage-dependent T-type calcium channel subunit alpha-1G (CACNA1G, O43497); cAMP-dependent protein kinase catalytic subunit alpha (PRKACA, P17612); Inward rectifier potassium channel 2 (KCNJ2, P63252); G protein-activated inward rectifier potassium channel 1 (KCNJ3, P48549); G protein-activated inward rectifier potassium channel 4 (KCNJ5, P48544); Potassium voltage-gated channel subfamily H member 2 (KCNH2, Q12809); Putative Dol-P-Glc:Glc(2)Man(9)GlcNAc(2)-PP-Dol alpha-1,2-glucosyltransferase (ALG10B, Q5I7T1)

## Compounds and other labels in the diagram
Amlodipine; Calcium; Organic Cation; Phosphate; Troponin

## References
PMID 29126136, PMID 9156957

Pathway: Amlodipine Action Pathway (new) (PW124396)